# SPNS2 (Sphingosine-1-phosphate transporter SPNS2, Q8IVW8), Homo sapiens

Lipid metabolism enzyme curated in SwissLipids (SLP:000000351). Curated reactions: 2.

1. sphingosine 1-phosphate => sphingosine 1-phosphate (RHEA:38668)
2. sphinganine 1-phosphate => sphinganine 1-phosphate (RHEA:38672)